Organism: Bacillus clausii KSM-K16
Source: RegPrecise 3
Regulator type: Transcription factor
Regulation mode: repressor
Size: 6 genes in 3 operons
Method: comparative genomics reconstruction; positions are relative to the first gene's start codon

Regulated operons:
- chiA. Site: GAATTAGTAGTAACAACTTT at -60 (score 4.8). Genes: chiA (ABC0646): Chitinase (EC 3.2.1.14).
- licH-ywbA-ywbB-ywbC. Sites: AAATAGGTAGTTACAAATTT at -97 (score 5.2); TGATTAGTAATTACAAATAT at -73 (score 5.7). Genes: licH (ABC0643): Cytoplasmic 6-phospho-beta-glucosidase (EC 3.2.1.86); ywbA (ABC0642): PTS system, predicted N-acetylglucosamine oligosaccharide-specific IIC component (EC 2.7.1.69); ywbB (ABC0641): PTS system, predicted N-acetylglucosamine oligosaccharide-specific IIA component (EC 2.7.1.69); ywbC (ABC0640): PTS system, predicted predicted N-acetylglucosamine oligosaccharide-specific IIB component (EC 2.7.1.69).
- ABC0644. Sites: ATATTTGTAATTACTAATCA at -124 (score 5.7); AAATTTGTAACTACCTATTT at -100 (score 5.2). Genes: ABC0644: Predicted chitooligosaccharide deacetylase.

Regulon: GamR regulon
Biological process: Glucosamine utilization
Effector: Glucosamine-6-phosphate
Regulator family: GntR/Others
Regulator locus tag: ABC0645
Regulog: GamR - Bacillales
